PDE6D-UBL3 complex
Homo sapiens, CORUM

PDE6D-interacting proteins are involved in photoreceptor integrity, GTPase activity, nuclear import, or ubiquitination. UBL3 localizes in specific photoreceptor cilium compartments in a prenylation-dependent manner. It may play a role in the sorting of proteins towards the photoreceptor outer segment, further explaining the development of PDE6D-associated retinal degeneration (PMID: 36672247).

Functions: phototransduction; photoreceptor activity; 3',5'-cyclic-GMP phosphodiesterase activity; regulation of cellular localization; protein localization to cilium
Disease: Mutations in PDE6D impair the function of its cognate protein, phosphodiesterase 6D (PDE6D), in prenylated protein trafficking towards the ciliary membrane, causing the human ciliopathy Joubert Syndrome (JBTS22) and retinal degeneration in mice (PMID: 36672247).
Drugs: Dipyridamole is a PDE6 photoreceptor inhibitor (PMID: 2555675).
Cell line: HEK293 cells
Purification: fluorescence microscopy; tandem affinity purification
Reference: PMID 36672247

Subunits (2):
- PDE6D (phosphodiesterase 6D): Retinal rod rhodopsin-sensitive cGMP 3',5'-cyclic phosphodiesterase subunit delta
- UBL3 (ubiquitin like 3): Ubiquitin-like protein 3
